Reaction: S-adenosyl-L-homocysteine + [glucuronoxylan] 4-O-methyl-D-glucuronate = S-adenosyl-L-methionine + GLUCURONOXYLAN-D-GLUCURONATE
Not balanced or not checked.
Compounds:
- S-adenosyl-L-homocysteine (MNXM1102167; chebi:57856), C14H20N6O5S, charge 0, SMILES NC1=NC=NC2=C1N=CN2[C@@H]1O[C@H](CSCC[C@H]([NH3+])C(=O)[O-])[C@@H](O)[C@H]1O
- [glucuronoxylan] 4-O-methyl-D-glucuronate (MNXM739935; metacycM:GLUCURONOXYLAN-4-O-METHYL-D-GLUCURONATE), C7H10O7*, charge -1, SMILES [*]O[C@H]1O[C@H](C(=O)[O-])[C@@H](OC)[C@H](O)[C@H]1O
- S-adenosyl-L-methionine (MNXM1363767; chebi:59789), C15H23N6O5S, charge 1, SMILES C[S+](CC[C@H]([NH3+])C(=O)[O-])C[C@H]1O[C@@H](N2C=NC3=C2N=CN=C3N)[C@H](O)[C@@H]1O
- GLUCURONOXYLAN-D-GLUCURONATE (MNXM739942; seedM:cpd27111), C6H8O7*, charge -1, SMILES [*]O[C@H]1O[C@H](C(=O)[O-])[C@@H](O)[C@H](O)[C@H]1O

The same reaction in each source database:
- ModelSEED: S-Adenosyl-L-methionine + GLUCURONOXYLAN-D-GLUCURONATE = S-Adenosyl-homocysteine + H+ + GLUCURONOXYLAN-4-O-METHYL-D-GLUCURONATE

Names: S-adenosyl-L-methionine:glucuronoxylan-D-glucuronate 4-O-methyltransferase; GLUCURONOXYLAN-4-O-METHYLTRANSFERASE-RXN.c; glucuronoxylan 4-O-methyltransferase
EC numbers: 2.1.1.112 (glucuronoxylan 4-O-methyltransferase)
Source identifiers: ModelSEED rxn19823
MetaNetX MNXR175480
